Divinylprotochlorophyllide + 2 H+ <=> Protochlorophyllide
KEGG reaction R06271

## Equation
Divinylprotochlorophyllide + 2 H+ <=> Protochlorophyllide

## Compounds
  H+ (C00080, H)
  Protochlorophyllide (C02880, C35H32MgN4O5)
  Divinylprotochlorophyllide (C11831, C35H30MgN4O5)

## Substrate-product pairs
  Protochlorophyllide / Divinylprotochlorophyllide (RC01376)

## Pathways
  Porphyrin and chlorophyll metabolism (map00860)
  Metabolic pathways (map01100)
  Biosynthesis of secondary metabolites (map01110)

## Orthologs
  divinyl protochlorophyllide a 8-vinyl-reductase (bchJ, K04036)

## Comment
  unclear reaction, 4-vinyl protochlorophyllide reductase, bchJ
